Caption: Dotted blue lines and green text boxes indicate the alternate steps and enzymes and substrates engaged in the synthesis of stevioside and rebaudioside A. Present study proposes the catalytic activity of enzyme SrUGT76G1 on substrates 19-O-β-glucpyranosyl steviol and rubusoside, suggesting its involvement in alternate steviol glycoside biosynthesis.
Paper: Agrobacterium Mediated Transient Gene Silencing (AMTS) in Stevia rebaudiana: Insights into Steviol Glycoside Biosynthesis Pathway. Praveen Guleria, et al. PLoS One. 2013;8(9):e74731. PMC3762721, F7
Pathway figure: Agrobacterium Mediated Transient Gene Silencing (AMTS) in Stevia rebaudiana: Insights into Steviol Glycoside Biosynthesis Pathway
